Organism: Homo sapiens
Source: DisGeNet, disease

Members (190):
ABCC1, ACE, ACE2, ADCY5, ADD1, ADIPOQ, ADRA2A, ADRB1, AGT, AGTR1, AGTR2, AHR, ALAD, ALB, ALOX15, ANXA1, AOC1, AOC3, APOA1, APOE, AQP1, AR, ATOX1, ATP1A1, ATP1A2, ATP2B1, ATP2B3, AVP, BCL2, BDKRB2, CACNA1C, CACNA2D1, CALCA, CAT, CAV1, CBS, CCL2, CCN2, CD36, CELA2A, CETP, CLCNKA, CMA1, COL1A1, COL3A1, CRHR2, CRP, CXCL2, CXCR2, CYBA
CYBB, CYP1A1, DRD2, DUSP5, ECE1, EDN1, EDN3, EDNRA, ELN, EPO, ERAP1, F11, F12, FN1, FOS, FXYD2, GAL, GCG, GCH1, GCLC, GJA1, GJA4, GJA5, GJC1, GLP1R, GNAS, GNB3, GNRH1, GP1BA, GPX1, GRK2, GSK3B, GSTA5, GSTP1, GSTT1, GSTT2, GUCY1A1, HIF1A, HMOX1, HP, HRH3, HSD11B1, HSD11B2, HTR2B, ICAM1, IER3, IGF1, IKBKB, IL1B, IL6
INPPL1, INS, ITM2B, JUN, KCNJ1, KCNMB1, KLK1, KNG1, LEP, LEPR, LHB, LPL, LTF, MC2R, MDH1, MMP2, MMP9, MTOR, MYD88, NCF1, NEDD4L, NHERF2, NOS2, NOS3, NOX4, NPPA, NPPB, NPR1, NPTN, NR3C1, OLR1, ORAI1, OXSR1, OXT, PLAT, PLG, POMC, PPARA, PPARG, PPBP, PRKCD, PROC, PTEN, PTGS2, PTH, PTPN1, RALBP1, REG3G, RELA, REN
RGS2, RGS5, RPS6KB1, SCNN1A, SCNN1B, SCNN1G, SELP, SERPINE1, SLC12A2, SLC12A3, SLC6A18, SLC6A2, SOD1, SOD2, SOD3, STIM1, STK11, STK39, TACR1, TGFB1, TGM2, TH, TIMP1, TLR4, TNF, TP53, TPM1, TRH, TRPC3, TRPC5, UCN, UCP2, UMOD, UTS2, VAV3, VCAM1, VDR, VWF, WNK1, WNK4

Category: Hypertensive disease